Automatic matches of the figure's words to Homo sapiens gene names (unchecked): TGFB2, NT5E, TGFB1, MFAP1, TGFB3, ENTPD1

Caption: The generation of extracellular adenosine as a component of an anti-inflammatory microenvironment. Extracellular ATP arises as a result of cell death, either from the host or pathogen, as can itself be inflammatory. The two ectoenzymes CD39 and CD73 are normally co-expressed constitutively on Treg cells, but can be induced on the surface of many different cell types, including conventional T cells, dendritic cells, and macrophages, in the presence of a source of TGFβ. These enzymes sequentially convert extracellular ATP to AMP and then adenosine. Adenosine can then act either by binding to the A2A receptor on T cells and DC, which signals via cAMP or it can be taken up via adenosine transporters where it is rapidly converted to intracellular AMP by adenosine kinase. These two signaling pathways act to inhibit inflammation and T cell proliferation. AMP activated kinase mediated inhibition of the mTOR pathway can then occur downstream of either signaling pathway.
Paper: Nutrient Sensing via mTOR in T Cells Maintains a Tolerogenic Microenvironment. Duncan Howie, et al. Front Immunol. 2014;5:409. PMC4147234, F3
Pathway figure: The generation of extracellular adenosine as a component of an anti-inflammatory microenvironment
